a 5'-end (N(7)-methyl 5'-triphosphoguanosine)-ribonucleoside in mRNA (cpd43133) in ModelSEED biochemistry

Formed in:
- S-Adenosyl-L-methionine + a 5'-end (5'-triphosphoguanosine)-(ribonucleoside) in mRNA <=> S-Adenosyl-homocysteine + a 5'-end (N(7)-methyl 5'-triphosphoguanosine)-ribonucleoside in mRNA (rxn56217)
Consumed in:
- H2O + a 5'-end (N(7)-methyl 5'-triphosphoguanosine)-ribonucleoside in mRNA <=> 2 H+ + 7-Methylguanosine 5'-phosphate + a 5'-end diphospho-ribonucleoside in mRNA (rxn55853)
- S-Adenosyl-L-methionine + a 5'-end (N(7)-methyl 5'-triphosphoguanosine)-ribonucleoside in mRNA <=> S-Adenosyl-homocysteine + H+ + a 5'-end (N(7)-methyl 5'-triphosphoguanosine)-(2'-O-methyl-ribonucleoside) in mRNA (rxn56220)
- H2O + a 5'-end (N(7)-methyl 5'-triphosphoguanosine)-ribonucleoside in mRNA <=> 2 H+ + 7-Methylguanosine 5'-diphosphate + a 5'-end phospho-ribonucleoside in mRNA (rxn56326)
- S-Adenosyl-L-methionine + a 5'-end (N(7)-methyl 5'-triphosphoguanosine)-ribonucleoside in mRNA <=> S-Adenosyl-homocysteine + H+ + a 5'-end (N(2),N(7)-dimethyl 5'-triphosphoguanosine)-ribonucleoside in mRNA (rxn56359)